EC 3.2.1.70: glucan 1,6-alpha-glucosidase (BRENDA) (part 1 of 2)
Reaction: Hydrolysis of (1->6)-alpha-D-glucosidic linkages in (1->6)-alpha-D-glucans and derived oligosaccharides
Class: Hydrolases > Glycosylases > Glycosidases, i.e. enzymes that hydrolyse O- and S-glycosyl compounds
Synonyms: 1,6-alpha-D-glucan glucohydrolase, alpha-1,6-glucosidase, dextran glucosidase, DGase, exo-1,6-alpha-glucosidase, exodextranase, GH13_31 glucan 1,6-alpha-glucosidase, glucodextranase, glucose-forming exodextranase, LaGH13_31, SMDG, TreX
KEGG pathways: Biosynthesis of secondary metabolites; Galactose metabolism; Starch and sucrose metabolism
MetaCyc pathways: cyclobis-(1rarr6)-alpha-nigerosyl degradation; glycogen degradation I; starch degradation I; starch degradation IV; sucrose degradation III (sucrose invertase); sucrose degradation V (sucrose alpha-glucosidase)
BRENDA pathways: non-pathway related

Protein:
- Arthrobacter globiformis, Prevotella oralis, Lipomyces lipofer, Streptococcus mitis, Brevibacterium fuscum var. dextranlyticum, Streptococcus mutans, Arthrobacter globiformis I42, Saccharolobus solfataricus, Lactiplantibacillus plantarum, Lactiplantibacillus plantarum LL441 [Okada 1989, Okada 1988, Takahashi 1985, Ramos 1983, Linder 1983, Ohya 1980, Ohya 1978, Wheatley 1977, Sawai 1976, Sugiura 1974, Russel 1990, Whiting 1993, MMorimoto 2004, Khalikova 2005, Woo 2008, Kobayashi 2011, Zhang 2011, Delgado 2017]
- L. cv. Nipponbare; Streptococcus mutans [Saburi 2007]
- LMM 12; Bacillus sp. (in: Bacteria), Bacillus sp. (in: Bacteria) LMM 12 [Arellano-Carbajal 2002]
- SAM 1606; Bacillus sp. (in: Bacteria), Bacillus sp. (in: Bacteria) SAM 1606 [Noguchi 2003]
- dexB (Q2HWU5); Streptococcus mutans [Saburi 2006]
- dexB (Q2HWU5), dexB (Q99040) (dexB (Q2HWU5): gene dexB; gene dexB; dexB (Q99040): gene dexB; gene dexB; dexB (Q99040): gene dexB; serotype C, gene dexB); Streptococcus mutans [Saburi 2013]
- dexB (Q99040); Streptococcus mutans, Streptococcus mutans serotype c, Streptococcus mutans serotype c ATCC 700610 [Hondoh 2008, Kobayashi 2015]
- dexB (Q99040) (gene dexB; serotype C, gene dexB); Streptococcus mutans ATCC 700610 [Saburi 2013]
- g1d (Q9LBQ9) (I 42); Arthrobacter globiformis, Arthrobacter globiformis I 42 [Mizuno 2004]
- g1d (Q9LBQ9) (glucodextranase precursor); Arthrobacter globiformis, Arthrobacter globiformis I42 [Mizuno 2005]
- LBA0264 (Q5FMB7) (gene LBA0264); Lactobacillus acidophilus, Lactobacillus acidophilus NCFM [Moeller 2012]

Natural substrates and products:
- dextran glucosidase from Streptococcus mutans catalyzes the hydrolysis of an alpha-1,6-glucosidic linkage at the nonreducing end of isomaltooligosaccharides and dextran; Streptococcus mutans, Streptococcus mutans ATCC 700610 [Saburi 2013]
- the enzyme catalyzes both the hydrolysis of substrates such as isomaltooligosaccharides and subsequent transglucosylation to form alpha-(1->6)-glucosidic linkage at the substrate non-reducing ends; Streptococcus mutans serotype c, Streptococcus mutans serotype c ATCC 700610 [Kobayashi 2015]
- dextran + H2O -> beta-D-glucose + ?; Streptococcus mutans [Kobayashi 2011]
- dextran + H2O -> D-glucose + ?; Lactobacillus acidophilus, Lactobacillus acidophilus NCFM [Moeller 2012]
- dextrans + H2O => beta-D-glucose; Arthrobacter globiformis, Prevotella oralis, Lipomyces lipofer, Streptococcus mitis, Brevibacterium fuscum var. dextranlyticum [Okada 1989, Okada 1988, Takahashi 1985, Ramos 1983, Linder 1983, Ohya 1980, Ohya 1978, Wheatley 1977, Sawai 1976, Sugiura 1974]
- isomaltooligosaccharide + H2O -> D-glucose + ? (degradation); Lactobacillus acidophilus [Moeller 2012]
- isomaltose + H2O -> 2 D-glucose; Lactobacillus acidophilus, Lactobacillus acidophilus NCFM [Moeller 2012]
- isomaltotetraose + H2O -> ?; Lactobacillus acidophilus, Lactobacillus acidophilus NCFM [Moeller 2012]
- isomaltotriose + H2O -> ?; Lactobacillus acidophilus, Lactobacillus acidophilus NCFM [Moeller 2012]
- panose + H2O -> D-glucose + ?; Lactobacillus acidophilus [Moeller 2012]

Substrates and products:
- no activity with trehalose; Streptococcus mutans [Saburi 2006]
- the enzyme also performs transglucosylation; Streptococcus mutans, Streptococcus mutans ATCC 700610 [Saburi 2013]
- the enzyme has no activity with 4-nitrophenyl beta-D-glucopyranoside, 4-nitrophenyl alpha-D-galactopyranoside, 4-nitrophenyl beta-D-galactopyranoside, 4-nitrophenyl alpha-D-manopyranoside, 4-nitrophenyl beta-D-fucopyranoside, 4-nitrophenyl alpha-D-fucopyranoside, 4-nitrophenyl beta-D-arabinopyranoside, 4-nitrophenyl alpha-D-arabinopyranoside, 4-nitrophenyl alpha-D-maltohexaoside, isomaltrotriose, melibiose, panose and raffinose, trehalose, sucrose, turanose or maltose. The enzyme shows no transglycosylation activity; Lactiplantibacillus plantarum, Lactiplantibacillus plantarum LL441 [Delgado 2017]
- 4-nitrophenyl alpha-D-glucopyranoside + H2O -> 4-nitrophenol + alpha-D-glucopyranose; Streptococcus mutans [Kobayashi 2011]
- 4-nitrophenyl alpha-D-glucopyranoside + H2O -> 4-nitrophenol + D-glucopyranose; Streptococcus mutans serotype c, Streptococcus mutans serotype c ATCC 700610 [Kobayashi 2015]
- 4-nitrophenyl alpha-D-glucopyranoside + H2O -> 4-nitrophenol + D-glucopyranose (strong hydrolytic activity); Lactiplantibacillus plantarum, Lactiplantibacillus plantarum LL441 [Delgado 2017]
- 4-nitrophenyl alpha-D-glucoside + H2O -> 4-nitrophenol + D-glucose (377% of the activity with isomaltose, wild-type enzyme); Streptococcus mutans [Saburi 2006]
- 4-nitrophenyl-alpha-D-glucopyranoside + H2O -> 4-nitrophenol + D-glucose; Lactobacillus acidophilus, Streptococcus mutans, Streptococcus mutans ATCC 700610 [Moeller 2012, Saburi 2013]
- 4-nitrophenyl-alpha-isomaltoside + H2O -> 4-nitrophenol + isomaltose; Streptococcus mutans, Streptococcus mutans ATCC 700610 [Saburi 2013]
- dextran + H2O -> ?; Bacillus sp. (in: Bacteria), Bacillus sp. (in: Bacteria) SAM 1606 [Noguchi 2003]
- dextran + H2O -> alpha-D-glucose; Streptococcus mutans [Saburi 2006]
- dextran + H2O -> beta-D-glucose; Arthrobacter globiformis, Arthrobacter globiformis I42 [Khalikova 2005]
- dextran + H2O -> beta-D-glucose (dextran glucosidase is highly specific to alpha-1,6-glucosidic linkage at the non-reducing end of dextran (i.e., water-soluble alpha-1,6-linked glucan)); Streptococcus mutans [Zhang 2011]
- dextran + H2O -> D-glucose; Streptococcus mutans [Saburi 2007]
- dextran + H2O -> D-glucose + ? (catalytic efficiency on dextran and dextran/panose); Lactobacillus acidophilus, Lactobacillus acidophilus NCFM [Moeller 2012]
- dextran + H2O -> glucose; Arthrobacter globiformis, Arthrobacter globiformis I42 [MMorimoto 2004]
- dextrans + H2O => beta-D-glucose; Streptococcus mutans [Russel 1990, Whiting 1993]
- glycogen + H2O -> ?; Saccharolobus solfataricus [Woo 2008]
- isomaltodextrins + H2O => beta-D-glucose; Arthrobacter globiformis, Prevotella oralis, Lipomyces lipofer, Streptococcus mitis, Brevibacterium fuscum var. dextranlyticum [Okada 1989, Okada 1988, Takahashi 1985, Ramos 1983, Linder 1983, Ohya 1980, Ohya 1978, Wheatley 1977, Sawai 1976, Sugiura 1974]
- isomaltoheptaose + H2O -> D-glucose (148% of the activity with isomaltose, wild-type enzyme); Streptococcus mutans [Saburi 2006]
- isomaltohexaose + H2O -> D-glucose (148% of the activity with isomaltose, wild-type enzyme); Streptococcus mutans [Saburi 2006]
- isomaltooligosaccharide + H2O -> D-glucose + ?; Lactobacillus acidophilus [Moeller 2012]
- isomaltooligosacchrides + H2O -> D-glucose; Streptococcus mutans [Saburi 2007]
- isomaltopentaose + H2O -> beta-D-glucose; Streptococcus mutans [Russel 1990]
- isomaltopentaose + H2O -> D-glucose (148% of the activity with isomaltose, wild-type enzyme); Streptococcus mutans [Saburi 2006]
- isomaltose + H2O -> 2 D-glucose; Streptococcus mutans, Streptococcus mutans serotype c, Streptococcus mutans serotype c ATCC 700610 [Saburi 2006, Kobayashi 2015]
- isomaltose + H2O -> 2 D-glucose (54.06% hydrolysis); Lactiplantibacillus plantarum, Lactiplantibacillus plantarum LL441 [Delgado 2017]
- isomaltose + H2O -> beta-D-glucose; Streptococcus mutans [Russel 1990, Whiting 1993]
- isomaltotetraose + H2O -> beta-D-glucose; Streptococcus mutans [Russel 1990]
- isomaltotetraose + H2O -> D-glucose (148% of the activity with isomaltose, wild-type enzyme); Streptococcus mutans [Saburi 2006]
- isomaltotriose + H2O -> beta-D-glucose; Streptococcus mutans [Russel 1990, Whiting 1993]
- isomaltotriose + H2O -> D-glucose; Streptococcus mutans [Hondoh 2008]
- isomaltotriose + H2O -> D-glucose (221% of the activity with isomaltose, wild-type enzyme); Streptococcus mutans [Saburi 2006]
- isomaltulose + H2O -> D-glucose (37.3% hydrolysis); Lactiplantibacillus plantarum, Lactiplantibacillus plantarum LL441 [Delgado 2017]
- kojibiose + H2O -> 2 D-glucose (4.02% of the activity with isomaltose, wild-type enzyme); Streptococcus mutans [Saburi 2006]
- maltose + H2O -> 2 D-glucose (0.0135% of the activity with isomaltose, wild-type enzyme); Streptococcus mutans [Saburi 2006]
- maltotetraose + H2O -> maltotriose + D-glucose (0.0108% of the activity with isomaltose, wild-type enzyme); Streptococcus mutans [Saburi 2006]
- maltotriose + H2O -> maltose + D-glucose (0.146% of the activity with isomaltose, wild-type enzyme); Streptococcus mutans [Saburi 2006]
- nigerose + H2O -> 2 D-glucose (1.99% of the activity with isomaltose, wild-type enzyme); Streptococcus mutans [Saburi 2006]
- p-nitrophenyl-alpha-D-glucopyranoside + H2O -> p-nitrophenol + alpha-D-glucopyranose; Bacillus sp. (in: Bacteria), Bacillus sp. (in: Bacteria) LMM 12 [Arellano-Carbajal 2002]
- panose + H2O -> beta-D-glucose; Streptococcus mutans [Whiting 1993]
- panose + H2O -> D-glucose; Streptococcus mutans [Saburi 2007]
- panose + H2O -> D-glucose (417% of the activity with isomaltose, wild-type enzyme); Streptococcus mutans [Saburi 2006]
- panose + H2O -> D-glucose + ? (catalytic efficiency on dextran/panose); Lactobacillus acidophilus [Moeller 2012]
- sucrose + H2O -> D-fructose + D-glucose (4.29% of the activity with isomaltose, wild-type enzyme); Streptococcus mutans [Saburi 2006]

Metals and ions:
- K+ and Na+ do not enhance the thermostability of dextran glucosidase; Streptococcus mutans [Kobayashi 2011]
- Ca2+; Streptococcus mutans [Hondoh 2008]
- Ca2+ (stabilizes, a Ca2 is bound in domain A in a loop located just before the first helix in a binding site, the Ca2+ octahedral coordination shell comprises the side chains of Asp20, Asn22, Asp24, and Asp28, the carbonyl oxygen of Ile26, and a water molecule); Lactobacillus acidophilus [Moeller 2012]
- Ca2+ (the addition of Ca2+ (optimum 5 mM) enhances the thermostability of dextran glucosidase but has no significant effect on catalytic reaction); Streptococcus mutans [Kobayashi 2011]
- Mg2+ (the addition of Mg2+ (optimum 15 mM) enhances the thermostability of dextran glucosidase); Streptococcus mutans [Kobayashi 2011]

Activators (+):
- structural lid (acids 99-97) at the active site generated by the tetramerization is closely associated with the bifunctionality and in particular with the alpha-1,4-transferase activity; Saccharolobus solfataricus [Woo 2008]

Inhibitors (-):
- Cu2+; Arthrobacter globiformis, Brevibacterium fuscum var. dextranlyticum [Okada 1989, Okada 1988, Ohya 1978, Sugiura 1974]
- D-glucose; Lipomyces lipofer [Ramos 1983]
- D-glucose (product inhibition); Lactobacillus acidophilus [Moeller 2012]
- EDTA; Arthrobacter globiformis [Ohya 1978]
- Fe3+; Arthrobacter globiformis [Okada 1989, Okada 1988]
- Hg2+; Arthrobacter globiformis, Brevibacterium fuscum var. dextranlyticum [Okada 1989, Okada 1988, Sugiura 1974]
- Iodine; Brevibacterium fuscum var. dextranlyticum [Sugiura 1974]
- KMnO4; Arthrobacter globiformis [Okada 1989, Okada 1988]
- methyl-alpha-D-glucoside; Arthrobacter globiformis [Okada 1988]
- N-bromosuccinimide; Arthrobacter globiformis, Brevibacterium fuscum var. dextranlyticum [Okada 1989, Okada 1988, Sugiura 1974]
- p-chloromercuribenzoate; Brevibacterium fuscum var. dextranlyticum [Sugiura 1974]
- Pb2+; Arthrobacter globiformis [Okada 1989, Okada 1988, Ohya 1978]
- phenyl alpha-D-glucoside; Arthrobacter globiformis [Okada 1988]
- Zn2+; Arthrobacter globiformis [Okada 1989, Okada 1988, Ohya 1978]

Ki:
- 40 mM for D-glucose (pH 6.0, 37°C, recombinant enzyme); Lactobacillus acidophilus [Moeller 2012]

KM:
- KM-value for dextran is 0.031 mg/ml; Arthrobacter globiformis [MMorimoto 2004]
- Michaelis-Menten kinetics; Lactobacillus acidophilus [Moeller 2012]
- detailed steady-state kinetics of wild-type and mutant enzymes, overview; Streptococcus mutans [Saburi 2013]
- 0.012 mM for Dextran; Lipomyces lipofer [Ramos 1983]
- 0.549 mM for p-nitrophenyl alpha-D-glucoside (pH 6.0, 37°C, wild-type enzyme); Streptococcus mutans [Saburi 2006]
- 1.03 mM for panose (pH 6.0, 37°C, wild-type enzyme); Streptococcus mutans [Saburi 2006]
- 10.2 mM for isomaltotriose (pH 6.0, 37°C, mutant enzyme W238P); Streptococcus mutans [Saburi 2006]
- 11.4 mM for isomaltotriose (pH 6.0, 37°C, mutant enzyme W238A); Streptococcus mutans [Saburi 2006]
- 12 mM for isomaltoheptaose (pH 6.0, 37°C, wild-type enzyme); Streptococcus mutans [Saburi 2006]
- 14.1 mM for isomaltotriose (purified recombinant enzyme, pH 6.0, 37°C); Lactobacillus acidophilus [Moeller 2012]
- 15.1 mM for isomaltopentaose (pH 6.0, 37°C, mutant enzyme W238N); Streptococcus mutans [Saburi 2006]
- 15.8 mM for isomaltose (pH 6.0, 37°C, mutant enzyme W238A); Streptococcus mutans [Saburi 2006]
- 16.1 mM for isomaltotetraose (pH 6.0, 37°C, mutant enzyme W238P); Streptococcus mutans [Saburi 2006]
- 16.1 mM for isomaltotetraose (purified recombinant enzyme, pH 6.0, 37°C); Lactobacillus acidophilus [Moeller 2012]
- 19 mM for p-nitrophenyl alpha-D-glucoside (pH 6.0, 37°C, mutant enzyme W238A); Streptococcus mutans [Saburi 2006]
- 19.9 mM for isomaltohexaose (pH 6.0, 37°C, mutant enzyme W238N); Streptococcus mutans [Saburi 2006]
- 2.2 mM for panose (pH 6.0, 37°C, mutant enzyme W238N); Streptococcus mutans [Saburi 2006]
- 2.38 mM for 4-nitrophenyl-alpha-D-glucopyranoside (purified recombinant enzyme, pH 6.0, 37°C); Lactobacillus acidophilus [Moeller 2012]
- 20.5 mM for isomaltose (pH 6.0, 37°C, mutant enzyme W238P); Streptococcus mutans [Saburi 2006]
- 20.9 mM for isomaltotetraose (pH 6.0, 37°C, mutant enzyme W238A); Streptococcus mutans [Saburi 2006]
- 22.5 mM for isomaltose (purified recombinant enzyme, pH 6.0, 37°C); Lactobacillus acidophilus [Moeller 2012]
- 24.6 mM for isomaltopentaose (pH 6.0, 37°C, mutant enzyme W238P); Streptococcus mutans [Saburi 2006]
- 244.52 mM for isomaltulose (at pH 5.5 and 37°C); Lactiplantibacillus plantarum [Delgado 2017]
- 26.9 mM for isomaltoheptaose (pH 6.0, 37°C, mutant enzyme W238N); Streptococcus mutans [Saburi 2006]
- 27.1 mM for isomaltohexaose (pH 6.0, 37°C, mutant enzyme W238P); Streptococcus mutans [Saburi 2006]
- 29.1 mM for Dextran (purified recombinant enzyme, pH 6.0, 37°C); Lactobacillus acidophilus [Moeller 2012]
- 3.17 mM for isomaltotriose (pH 6.0, 37°C, wild-type enzyme); Streptococcus mutans [Saburi 2006]
- 3.9 mM for panose (purified recombinant enzyme, pH 6.0, 37°C); Lactobacillus acidophilus [Moeller 2012]
- 38.3 mM for isomaltopentaose (pH 6.0, 37°C, mutant enzyme W238A); Streptococcus mutans [Saburi 2006]
- 4.22 mM for panose (pH 6.0, 37°C, mutant enzyme W238A); Streptococcus mutans [Saburi 2006]
- 4.96 mM for isomaltotriose (pH 6.0, 37°C, mutant enzyme W238N); Streptococcus mutans [Saburi 2006]
- 41.4 mM for p-nitrophenyl alpha-D-glucoside (pH 6.0, 37°C, mutant enzyme W238P); Streptococcus mutans [Saburi 2006]
- 43.6 mM for isomaltoheptaose (pH 6.0, 37°C, mutant enzyme W238P); Streptococcus mutans [Saburi 2006]
- 5.1 mM for isomaltopentaose (pH 6.0, 37°C, wild-type enzyme); Streptococcus mutans [Saburi 2006]
- 5.58 mM for isomaltotetraose (pH 6.0, 37°C, wild-type enzyme); Streptococcus mutans [Saburi 2006]
- 6.22 mM for isomaltose (at pH 5.5 and 37°C); Lactiplantibacillus plantarum [Delgado 2017]
- 6.41 mM for panose (pH 6.0, 37°C, mutant enzyme W238P); Streptococcus mutans [Saburi 2006]
- 7.77 mM for isomaltotetraose (pH 6.0, 37°C, mutant enzyme W238N); Streptococcus mutans [Saburi 2006]
- 7.88 mM for isomaltohexaose (pH 6.0, 37°C, wild-type enzyme); Streptococcus mutans [Saburi 2006]
- 76.9 mM for isomaltohexaose (pH 6.0, 37°C, mutant enzyme W238A); Streptococcus mutans [Saburi 2006]
- 8.91 mM for isomaltose (pH 6.0, 37°C, mutant enzyme W238N); Streptococcus mutans [Saburi 2006]
- 81.7 mM for isomaltoheptaose (pH 6.0, 37°C, mutant enzyme W238A); Streptococcus mutans [Saburi 2006]
- 9.35 mM for isomaltose (pH 6.0, 37°C, wild-type enzyme); Streptococcus mutans [Saburi 2006]
- 9.92 mM for p-nitrophenyl alpha-D-glucoside (pH 6.0, 37°C, mutant enzyme W238N); Streptococcus mutans [Saburi 2006]

kcat:
- 0.04-1.97 s-1 for isomaltopentaose (pH 6.0, 37°C, mutant enzyme W238N); Streptococcus mutans [Saburi 2006]
- 0.04-1.97 s-1 for isomaltotetraose (pH 6.0, 37°C, mutant enzyme W238N); Streptococcus mutans [Saburi 2006]
- 12.2 s-1 for isomaltotriose (pH 6.0, 37°C, mutant enzyme W238N); Streptococcus mutans [Saburi 2006]
- 1202 s-1 for p-nitrophenyl alpha-D-glucoside (pH 6.0, 37°C, mutant enzyme W238P); Streptococcus mutans [Saburi 2006]
- 121 s-1 for panose (pH 6.0, 37°C, mutant enzyme W238P); Streptococcus mutans [Saburi 2006]
- 202 s-1 for p-nitrophenyl alpha-D-glucoside (pH 6.0, 37°C, mutant enzyme W238A); Streptococcus mutans [Saburi 2006]
- 22.3 s-1 for isomaltotetraose (pH 6.0, 37°C, mutant enzyme W238A); Streptococcus mutans [Saburi 2006]
- 22.4 s-1 for panose (pH 6.0, 37°C, mutant enzyme W238N); Streptococcus mutans [Saburi 2006]
- 22.6 s-1 for isomaltopentaose (pH 6.0, 37°C, mutant enzyme W238A); Streptococcus mutans [Saburi 2006]
- 235 s-1 for p-nitrophenyl alpha-D-glucoside (pH 6.0, 37°C, wild-type enzyme); Streptococcus mutans [Saburi 2006]
- 3-6 s-1 for isomaltohexaose (pH 6.0, 37°C, mutant enzyme W238A); Streptococcus mutans [Saburi 2006]
- 33.1 s-1 for isomaltotriose (pH 6.0, 37°C, mutant enzyme W238A); Streptococcus mutans [Saburi 2006]
- 33.2 s-1 for isomaltoheptaose (pH 6.0, 37°C, mutant enzyme W238A); Streptococcus mutans [Saburi 2006]
- 34.5 s-1 for isomaltose (pH 6.0, 37°C, mutant enzyme W238A); Streptococcus mutans [Saburi 2006]
- 384 s-1 for Dextran (purified recombinant enzyme, pH 6.0, 37°C); Lactobacillus acidophilus [Moeller 2012]
- 39.6 s-1 for isomaltohexaose (pH 6.0, 37°C, mutant enzyme W238P); Streptococcus mutans [Saburi 2006]
- 401 s-1 for isomaltohexaose (pH 6.0, 37°C, wild-type enzyme); Streptococcus mutans [Saburi 2006]
- 419 s-1 for isomaltopentaose (pH 6.0, 37°C, wild-type enzyme); Streptococcus mutans [Saburi 2006]
- 42.1 s-1 for panose (pH 6.0, 37°C, mutant enzyme W238A); Streptococcus mutans [Saburi 2006]
- 42.4 s-1 for isomaltopentaose (pH 6.0, 37°C, mutant enzyme W238P); Streptococcus mutans [Saburi 2006]
- 449 s-1 for isomaltoheptaose (pH 6.0, 37°C, wild-type enzyme); Streptococcus mutans [Saburi 2006]
- 475 s-1 for isomaltotriose (purified recombinant enzyme, pH 6.0, 37°C); Lactobacillus acidophilus [Moeller 2012]
- 483 s-1 for isomaltose (pH 6.0, 37°C, wild-type enzyme); Streptococcus mutans [Saburi 2006]
- 499 s-1 for isomaltotetraose (pH 6.0, 37°C, wild-type enzyme); Streptococcus mutans [Saburi 2006]
- 501 s-1 for isomaltotetraose (purified recombinant enzyme, pH 6.0, 37°C); Lactobacillus acidophilus [Moeller 2012]
- 517 s-1 for isomaltose (purified recombinant enzyme, pH 6.0, 37°C); Lactobacillus acidophilus [Moeller 2012]
- 52.5 s-1 for isomaltotetraose (pH 6.0, 37°C, mutant enzyme W238P); Streptococcus mutans [Saburi 2006]
- 538 s-1 for panose (pH 6.0, 37°C, wild-type enzyme); Streptococcus mutans [Saburi 2006]
- 541 s-1 for isomaltotriose (pH 6.0, 37°C, wild-type enzyme); Streptococcus mutans [Saburi 2006]
- 56.5 s-1 for isomaltoheptaose (pH 6.0, 37°C, mutant enzyme W238P); Streptococcus mutans [Saburi 2006]
- 597 s-1 for 4-nitrophenyl-alpha-D-glucopyranoside (purified recombinant enzyme, pH 6.0, 37°C); Lactobacillus acidophilus [Moeller 2012]
- 61.4 s-1 for p-nitrophenyl alpha-D-glucoside (pH 6.0, 37°C, mutant enzyme W238N); Streptococcus mutans [Saburi 2006]
- 612 s-1 for panose (purified recombinant enzyme, pH 6.0, 37°C); Lactobacillus acidophilus [Moeller 2012]
- 7.8 s-1 for isomaltohexaose (pH 6.0, 37°C, mutant enzyme W238N); Streptococcus mutans [Saburi 2006]
- 77.5 s-1 for isomaltotriose (pH 6.0, 37°C, mutant enzyme W238P); Streptococcus mutans [Saburi 2006]
- 79.8 s-1 for isomaltose (pH 6.0, 37°C, mutant enzyme W238P); Streptococcus mutans [Saburi 2006]
- 8.88 s-1 for isomaltose (pH 6.0, 37°C, mutant enzyme W238N); Streptococcus mutans [Saburi 2006]
- 8.96 s-1 for isomaltotetraose (pH 6.0, 37°C, mutant enzyme W238N); Streptococcus mutans [Saburi 2006]
- 9.21 s-1 for isomaltopentaose (pH 6.0, 37°C, mutant enzyme W238N); Streptococcus mutans [Saburi 2006]
- 9.81 s-1 for isomaltoheptaose (pH 6.0, 37°C, mutant enzyme W238N); Streptococcus mutans [Saburi 2006]
- 95.2 s-1 for Dextran; Arthrobacter globiformis [Okada 1988]

kcat/KM:
- 13.6 mM-1 s-1 for Dextran (purified recombinant enzyme, pH 6.0, 37°C); Lactobacillus acidophilus [Moeller 2012]
- 157 mM-1 s-1 for panose (purified recombinant enzyme, pH 6.0, 37°C); Lactobacillus acidophilus [Moeller 2012]
- 23 mM-1 s-1 for isomaltose (purified recombinant enzyme, pH 6.0, 37°C); Lactobacillus acidophilus [Moeller 2012]
- 251 mM-1 s-1 for 4-nitrophenyl-alpha-D-glucopyranoside (purified recombinant enzyme, pH 6.0, 37°C); Lactobacillus acidophilus [Moeller 2012]
- 31 mM-1 s-1 for isomaltotetraose (purified recombinant enzyme, pH 6.0, 37°C); Lactobacillus acidophilus [Moeller 2012]
- 34 mM-1 s-1 for isomaltotriose (purified recombinant enzyme, pH 6.0, 37°C); Lactobacillus acidophilus [Moeller 2012]

Specific activity:
- 25.6 µmol/min/mg; Arthrobacter globiformis [Okada 1989, Okada 1988]
- 335 µmol/min/mg (purified recombinant enzyme, pH 6.0, 37°C); Lactobacillus acidophilus [Moeller 2012]
- 34.3-38.4 µmol/min/mg; Streptococcus mitis, Brevibacterium fuscum var. dextranlyticum [Wheatley 1977, Sugiura 1974]
- 50 µmol/min/mg; Lipomyces lipofer [Ramos 1983]

Function:
- phylogenetic and activity motif analysis, overview. Catalytic residues are Asp198 and Glu240, active site structure, overview; Lactobacillus acidophilus [Moeller 2012]
- the enzyme has an Asp194 catalytic nucleophile and two catalytically unrelated Cys residues, Cys129 and Cys532; Streptococcus mutans [Saburi 2013]
- the enzyme has an Asp194 catalytic nucleophile and two catalytically unrelated Cys residues, Cys129 and Cys532. Asp194 is essential for enzyme activity; Streptococcus mutans [Saburi 2013]
- evolution (the enzyme belongs to the glycosyl hydrolase family 13); Streptococcus mutans [Saburi 2013]
- evolution (the enzyme belongs to the glycosyl hydrolase family 13 subfamily 31); Lactobacillus acidophilus [Moeller 2012]
- evolution (the enzyme belongs to the glycosyl hydrolase family 13, GH13); Streptococcus mutans [Saburi 2013]
- physiological function (coregulation of alpha-1,6- and alpha-1,4-glucooligosaccharide utilization loci in the organism); Lactobacillus acidophilus [Moeller 2012]
- physiological function (dextran glucosidases is an important enzyme involved in the dental plaque biofilm formation); Streptococcus mutans [Zhang 2011]

Expression:
- besides the isolated locus encoding a GH13_31 enzyme, the ABC transporter and another GH13 in the maltooligosaccharide operon are induced in response to IMO or maltotetraose suggesting coregulation of alpha-1,6- and alpha-1,4-glucooligosaccharide utilization loci in Lactobacillus acidophilus NCFM; Lactobacillus acidophilus [Moeller 2012]
- up-regulated (the enzyme is induced by isomaltooligosaccharides and maltotetraose); Lactobacillus acidophilus [Moeller 2012]

Localisation:
- domains B and C serve as cell wall anchors and contribute to the effective degradation of dextran at the cell surface; Arthrobacter globiformis [Mizuno 2005]
- cytoplasm; Prevotella oralis, Streptococcus mitis, Lactiplantibacillus plantarum [Takahashi 1985, Linder 1983, Delgado 2017]
- extracellular; Arthrobacter globiformis, Lipomyces lipofer [Okada 1989, Okada 1988, Ramos 1983, Ohya 1980]

Variants:
- construction of deletion mutants in regions A and B, all mutants enzymatically active, analysis of substrate chain-length, kinetics. Lack of the extension of loop 4 leads to higher relative activities toward dextran and long-chain isomaltooligosaccharides; Bacillus sp. (in: Bacteria) [Noguchi 2003]
- C129S/C532S (site-directed mutagenesis, the mutant shows unaltered activity compared to the wild-type enzyme, the mutant predominantly catalyzes hydrolysis); Streptococcus mutans [Saburi 2013]
- D194A/C129S/C532S (site-directed mutagenesis); Streptococcus mutans [Saburi 2013]
- D194C/C129S/C532S (site-directed mutagenesis, the mutant shows highly reduced activity compared with the wild-type enzyme and mutant C129S/C532S, oxidation with KI activates the mutant by 330fold which is 0.27% activity of the activity of mutant C129S/C532S, the oxidized mutant Ox-D194C-2CS catalyzes both hydrolysis and transglucosylation); Streptococcus mutans [Saburi 2013]
- D318A (shows an activity level identical to that of the wild-type); Saccharolobus solfataricus [Woo 2008]
- E236Q (catalysis is compromised in complex with isomaltotriose); Streptococcus mutans [Hondoh 2008]
- E458Q (mutant enzyme shows 0.0005% of the wild-type activity); Arthrobacter globiformis [MMorimoto 2004]
- E656Q (mutant enzyme shows 0.0003% of the wild-type activity); Arthrobacter globiformis [MMorimoto 2004]
- E94A (shows a relatively minor change in the alpha-1,6-glucosidase activity, but a sharply increased alpha-1,4-transferase activity compared with the wild-type); Saccharolobus solfataricus [Woo 2008]
- F262A (the mutant enzyme has a stronger preference for transglucosylation than that of the wild type enzyme); Streptococcus mutans serotype c [Kobayashi 2015]
- F262W (the mutant enzyme has a weaker preference for transglucosylation than that of the wild type enzyme); Streptococcus mutans serotype c [Kobayashi 2015]
- W238A (mutant shows lower preference for kojibiose, nigerose, and sucrose and higher preference for maltooligosaccharides, trehalose, and p-nitrophenyl alpha-D-glucoside. Altough trehalose is not a substrate for the wild-type, the mutant enzyme hydrolyzes trehalose); Streptococcus mutans [Saburi 2006]
- W238N (mutant shows lower preference for kojibiose, nigerose, and sucrose and higher preference for maltooligosaccharides, trehalose, and p-nitrophenyl alpha-D-glucoside. Altough trehalose is not a substrate for the wild-type, the mutant enzyme hydrolyzes trehalose); Streptococcus mutans [Saburi 2006]
- W238P (mutant shows lower preference for kojibiose, nigerose, and sucrose and higher preference for maltooligosaccharides, trehalose, and p-nitrophenyl alpha-D-glucoside. Altough trehalose is not a substrate for the wild-type, the mutant enzyme hydrolyzes trehalose); Streptococcus mutans [Saburi 2006]

References:
[Okada 1989] Okada, G.; Unno, T. A Glucodextranase accompanied by glucoamylase activity from Arthrobacter globiformis I42 (1989), Agric. Biol. Chem., 53, 223-228.
[Okada 1988] Okada, G.; Unno, T.; Sawai, T. A simple purification procedure for and further characterization of a glucodextranase from Arthrobacter globiformis I42 (1988), Agric. Biol. Chem., 52, 2169-2176.
[Takahashi 1985] Takahashi, N.; Satoh, Y.; Takamori, K. Subcellular localization of D-glucanases in Bacteroides oralis Ig4a (1985), J. Gen. Microbiol., 131, 1077-1082.
[Ramos 1983] Ramos, A.; Spencer-Martins, I. Extracellular glucose-producing exodextranase of the yeast Lipomyces lipofer (1983), Antonie van Leeuwenhoek, 49, 183-190.
[Linder 1983] Linder, L.; Andersson, C.; Sund, M.L.; Shockman, G.D. Protoplast formation and localization of enzymes in Streptococcus mitis (1983), Infect. Immun., 40, 1146-1154.
[Ohya 1980] Ohya, T.; Suzuki, H.; Sawai, T. Crystallization of exo-1,6-alpha-glucosidase (glucodextranase) from Arthrobacter globiformis I42 (1980), Agric. Biol. Chem., 44, 203-204.
[Ohya 1978] Ohya, T.; Sawai, T.; Uemura, S.; Abe, K. Some catalytic properties of an exo-1,6-alpha-glucosidase (glucodextranase) from Arthrobacter globiformis I42 (1978), Agric. Biol. Chem., 42, 571-577.
[Wheatley 1977] Wheatley, M.A.; Moo-Young, M. Degradation of polysaccharides by endo- and exoenzymes: dextran-dextranase model systems (1977), Biotechnol. Bioeng., 19, 219-233.
[Sawai 1976] Sawai, T.; Yamaki, T.; Ohya, T. Purification and some properties of Arthrobacter globiformis exo-1,6-alpha-glucosidase (1976), Agric. Biol. Chem., 40, 1293-1299.
[Sugiura 1974] Sugiura, M.; Ito, A.; Yamaguchi, T. Studies on dextranase. II. New exo-dextranase from Brevibacterium fuscum var. Dextranlyticum (1974), Biochim. Biophys. Acta, 350, 61-70.
[Russel 1990] Russel, R.R.B.; Ferretti, J.J. Nucleotide sequence of the dextran glucosidase (dexB) gene of Streptococcus mutans (1990), J. Gen. Microbiol., 136, 803-810.
[Whiting 1993] Whiting, G.C.; Sutcliffe, I.C.; Russel, R.R.B. Metabolism of polysaccharides by the Streptococcus mutans dexB gene product (1993), J. Gen. Microbiol., 139, 2019-2026.
[Noguchi 2003] Noguchi, A.; Nakayama, T.; Hemmi, H.; Nishino, T. Altering the substrate chain-length specificity of an alpha-glucosidase (2003), Biochem. Biophys. Res. Commun., 304, 684-690.
[Mizuno 2004] Mizuno, M.; Tonozuka, T.; Suzuki, S.; Uotsu-Tomita, R.; Kamitori, S.; Nishikawa, A.; Sakano, Y. Structural insights into substrate specificity and function of glucodextranase (2004), J. Biol. Chem., 279, 10575-10583.
[Arellano-Carbajal 2002] Arellano-Carbajal, F.; Olmos-Soto, J. Thermostable alpha-1,4- and alpha-1,6-glucosidase enzymes from Bacillus sp. isolated from a marine environment (2002), World J. Microbiol. Biotechnol., 18, 791-795.
[Saburi 2006] Saburi, W.; Mori, H.; Saito, S.; Okuyama, M.; Kimura, A. Structural elements in dextran glucosidase responsible for high specificity to long chain substrate (2006), Biochim. Biophys. Acta, 1764, 688-698.
[Mizuno 2005] Mizuno, M.; Tonozuka, T.; Ichikawa, K.; Kamitori, S.; Nishikawa, A.; Sakano, Y. X-ray crystallographic study of glucodextranase from a Gram-positive bacterium, Arthrobacter globiformis I42 (2005), J. Appl. Glycosci., 52, 145-151.
[MMorimoto 2004] MMorimoto, N.; Yasukawa, Y.; Watanabe, K.; Unno, T.; Ito, H.; Matsui, H. Cloning and heterologous expression of a glucodextranase gene from Arthrobacter globiformis I42, and experimental evidence for the catalytic diad of the recombinant enzyme (2004), J. Biosci. Bioeng., 97, 127-130.
[Khalikova 2005] Khalikova, E.; Susi, P.; Korpela, T. Microbial dextran-hydrolyzing enzymes: fundamentals and applications (2005), Microbiol. Mol. Biol. Rev., 69, 306-325.
[Saburi 2007] Saburi, W.; Hondoh, H.; Unno, H.; Okuyama, M.; Mori, H.; Nakada, T.; Matsuura, Y.; Kimura, A. Crystallization and preliminary X-ray analysis of Streptococcus mutans dextran glucosidase (2007), Acta Crystallogr. Sect. F, 63, 774-776.
[Woo 2008] Woo, E.J.; Lee, S.; Cha, H.; Park, J.T.; Yoon, S.M.; Song, H.N.; Park, K.H. Structural Insight into the Bifunctional Mechanism of the Glycogen-debranching Enzyme TreX from the Archaeon Sulfolobus solfataricus (2008), J. Biol. Chem., 283, 28641-28648.
[Hondoh 2008] Hondoh, H.; Saburi, W.; Mori, H.; Okuyama, M.; Nakada, T.; Matsuura, Y.; Kimura, A. Substrate recognition mechanism of alpha-1,6-glucosidic linkage hydrolyzing enzyme, dextran glucosidase from Streptococcus mutans (2008), J. Mol. Biol., 378, 913-922.
[Kobayashi 2011] Kobayashi, M.; Hondoh, H.; Mori, H.; Saburi, W.; Okuyama, M.; Kimura, A. Calcium ion-dependent increase in thermostability of dextran glucosidase from Streptococcus mutans (2011), Biosci. Biotechnol. Biochem., 75, 1557-1563.
[Zhang 2011] Zhang, R.; Zhang, W.; Hu, T. Dextran glucosidase: a potential target of iminosugars in caries prevention (2011), Med. Hypotheses, 76, 574-575.
[Moeller 2012] Moeller, M.S.; Fredslund, F.; Majumder, A.; Nakai, H.; Poulsen, J.C.; Lo Leggio, L.; Svensson, B.; Abou Hachem, M. Enzymology and structure of the GH13_31 glucan 1,6-alpha-glucosidase that confers isomaltooligosaccharide utilization in the probiotic Lactobacillus acidophilus NCFM (2012), J. Bacteriol., 194, 4249-4259.
[Saburi 2013] Saburi, W.; Kobayashi, M.; Mori, H.; Okuyama, M.; Kimura, A. Replacement of the catalytic nucleophile aspartyl residue of dextran glucosidase by cysteine sulfinate enhances transglycosylation activity (2013), J. Biol. Chem., 288, 31670-31677.
[Kobayashi 2015] Kobayashi, M.; Saburi, W.; Nakatsuka, D.; Hondoh, H.; Kato, K.; Okuyama, M.; Mori, H.; Kimura, A.; Yao, M. Structural insights into the catalytic reaction that is involved in the reorientation of Trp238 at the substrate-binding site in GH13 dextran glucosidase (2015), FEBS Lett., 589, 484-489 .
[Delgado 2017] Delgado, S.; Florez, A.B.; Guadamuro, L.; Mayo, B. Genetic and biochemical characterization of an oligo-alpha-1,6-glucosidase from Lactobacillus plantarum (2017), Int. J. Food Microbiol., 246, 32-39 .